A compound

Properties:
* Formula: C6H12O4
* Exact mass: 148.0736
* Mol weight: 148.16

Reactions:
* this compound + CoA + 2 NAD+ <=> (S)-3-Hydroxy-3-methylglutaryl-CoA + 2 NADH + 2 H+ (R02081, EC 1.1.1.88)
* this compound + CoA + 2 NADP+ <=> (S)-3-Hydroxy-3-methylglutaryl-CoA + 2 NADPH + 2 H+ (R02082, EC 1.1.1.34)
* ATP + this compound <=> ADP + (R)-5-Phosphomevalonate (R02245, EC 2.7.1.36)
* this compound + NAD+ <=> Mevaldate + NADH + H+ (R02246, EC 1.1.1.1)
* this compound + NADP+ <=> Mevaldate + NADPH + H+ (R02247, EC 1.1.1.2)
* this compound + ATP <=> (R)-Mevalonate 3-phosphate + ADP (R10779, EC 2.7.1.185)

Pathways:
* Terpenoid backbone biosynthesis (map00900)
* Biosynthesis of various siderophores (map00975)
* Biosynthesis of plant secondary metabolites (map01060)
* Biosynthesis of terpenoids and steroids (map01062)
* Biosynthesis of plant hormones (map01070)
* Metabolic pathways (map01100)
* Biosynthesis of secondary metabolites (map01110)
* Ferroptosis (map04216)

Modules:
* C5 isoprenoid biosynthesis, mevalonate pathway (M00095)
* C5 isoprenoid biosynthesis, mevalonate pathway, archaea (M00849)

Classification:
* Lipids > FA  Fatty acyls > FA01 Fatty Acids and Conjugates > FA0105 Hydroxy fatty acids

This compound is (R)-Mevalonate.
KEGG compound C00418
Also called: Mevalonic acid; 3,5-Dihydroxy-3-methylvaleric acid; (3R)-3,5-Dihydroxy-3-methylpentanoic acid; (R)-Mevalonic acid

Cross-references:
* CAS: 17817-88-8
* PubChem: 3708
* ChEBI: 17710 36464
* LIPIDMAPS: LMFA01050352
* KNApSAcK: C00001195
* PDB-CCD: MEV[PDBj]
* NIKKAJI: J5.859I
